WELLMER_CPPEL_PI_OLIGONUCLEOTIDE_DN
Arabidopsis thaliana, PlantGSEA

Down-regulated carpel-expressed genes that were used to enhance the prediction of carpel-specific transcripts by pi in the predictions of array elements of the oligonucleotide array representing floral organ-expressed transcripts are summarized. (Table S12 PubmedID:15100403)

Collection: Literature

Genes (191):
PUP4, AT5G09490, MSS1, AT5G59530, AT2G32210, AT2G17660, PPCK2, AT5G64870, NAC016, FUT2, AT5G44630, CYP707A1, AT1G09510, MIOX2, NF-YC6, AT2G36950, PA2, AT2G41380, AT1G65240, AAE5, WIN1, PUB23, INT4, SUC5, AT5G14990,
PCR2, AT5G61710, TAT7, UGT84A3, AT3G58000, AT1G70680, SK5, AT5G61120, XTH11, AT4G15610, RD20, AT3G05460, CK1, AT4G20860, JP630, AT3G25580, AT5G02730, NAC080, BRL3, SAG13, AT5G54560, A/N-InvD, AT1G73480, MPL1, AT1G63210,
4CL5, AT3G53370, AT5G63130, ATHSRP54A, AG, AT5G02700, AT5G64110, AT3G56350, AT2G03000, AT2G34700, INO, DREB19, AT5G18130, AT5G51500, AT5G47590, AT1G74490, XTH33, AT4G36430, DUR, AT1G75050, CESA9, GAUT12, SAUR9, AT5G38130, AT1G68620,
CAX7, AT4G28150, REM22, AT4G32110, LOG8, ARI14, AKR4C8, GLY3, AT5G08600, LTI65, PUM12, AT5G25950, AT3G25080, AT3G49770, SK6, ARL, TRE1, SKS2, AT4G23350, AT1G20790, AT4G14930, MYB7, AT3G50940, AHA10, AT4G18580,
AT3G24790, DIN9, ZAT6, LBD22, AT5G63350, TI1, AT1G33170, AT4G05590, AT5G42280, ASL1, AT3G61930, G18F, AT5G36130, RAX2, AT2G45290, AT5G53320, XTH18, WRKY25, AT2G41780, AT5G55950, AT1G29460, AT5G05640, GH9B17, AT5G58660, NUC-L2,
OCT3, SUS1, AT1G23510, MEB1, FAR8, AT5G60610, AT2G23790, SYP124, ABCB11, AT1G03940, AT4G22490, PAP22, AT1G47480, SBT4.12, MCM6, AT4G26350, AT2G34010, AT2G39540, AT1G42470, AT5G62150, ChlAKR, AT5G23820, AT1G54450, TPPG, NET2D,
DREB2A, SFH3, PUM8, AT4G22470, AT1G17030, AT5G08090, CRC, WRKY28, EDF3, AT5G46960, AT5G43230, AT1G20680, AT3G19230, GH9B14, FAR7, AT2G36110, AT1G66060, PPDK, XYL4, AT5G02540, STP4, AT2G47550, AT1G72200, ALDH7B4, AT3G05440,
NRT1:2, AT2G14900, BGLU17, AT5G43690, AT4G35370, ISU3, MBP2, AT2G24580, AT3G27330, ERD10, ORP2A, AT4G16190, NMT1, RBOH F, AT2G32190, AT3G16650
